MNXR144587: poly-cis-polyprenyl-diphosphate:isopentenyl-diphosphate polyprenyl-cis-transferase

Reaction: diphosphate (MNXM11) + Rubber (MNXM736692) = neryl diphosphate (MNXM1580) + isopentenyl diphosphate (MNXM83)
Not balanced or not checked.
Compounds:
- diphosphate (MNXM11; chebi:33019), HO7P2, charge -3, SMILES [H]OP(=O)([O-])OP(=O)([O-])[O-]
- Rubber (MNXM736692; seedM:cpd12077)
- neryl diphosphate (MNXM1580; chebi:57665), C10H17O7P2, charge -3, SMILES CC(C)=CCC/C(C)=C\COP(=O)([O-])OP(=O)([O-])[O-]
- isopentenyl diphosphate (MNXM83; chebi:128769), C5H9O7P2, charge -3, SMILES C=C(C)CCOP(=O)([O-])OP(=O)([O-])[O-]
EC numbers: 2.5.1.20 (rubber cis-polyprenylcistransferase)

The same reaction in each source database:
- ModelSEED rxn06529 (poly-cis-polyprenyl-diphosphate:isopentenyl-diphosphate polyprenyl-cis-transferase; R08400; poly-cis-Polyprenyl-diphosphate:isopentenyl-diphosphate; polyprenyl-cis-transferase; polyprenylcistransferase): Isopentenyldiphosphate + poly-cis-Polyprenyl diphosphate = PPi + Rubber
